MNXR161613: Phospholipid: diacylglycerol acyltransferase (14:0/20:5(5Z,8Z,11Z,14Z,17Z)/22:6(4Z,7Z,10Z,13Z,16Z,19Z))

Reaction: 1,2-Diacyl-sn-glycerol(14:0/20:5(5Z,8Z,11Z,14Z,17Z)) (MNXM1091508) + Phosphatidylcholine(16:0/22:6(4Z,7Z,10Z,13Z,16Z,19Z)) (MNXM1093731) = 1-16:0-2-lysophosphatidylcholine (MNXM1091649) + Triacylglycerol (14:0/20:5(5Z,8Z,11Z,14Z,17Z)/22:6(4Z,7Z,10Z,13Z,16Z,19Z)) (MNXM1094170)
Not balanced or not checked.
Compounds:
- 1,2-Diacyl-sn-glycerol(14:0/20:5(5Z,8Z,11Z,14Z,17Z)) (MNXM1091508; biggM:12dgr140205n3)
- Phosphatidylcholine(16:0/22:6(4Z,7Z,10Z,13Z,16Z,19Z)) (MNXM1093731; biggM:pc160226n3)
- 1-16:0-2-lysophosphatidylcholine (MNXM1091649; biggM:1agpc160)
- Triacylglycerol (14:0/20:5(5Z,8Z,11Z,14Z,17Z)/22:6(4Z,7Z,10Z,13Z,16Z,19Z)) (MNXM1094170; biggM:tag140205n3226n3)

The same reaction in each source database:
- BiGG PLDAGAT_MYRS_EPA_DHA_PC_2_c (Phospholipid: diacylglycerol acyltransferase (14:0/20:5(5Z,8Z,11Z,14Z,17Z)/22:6(4Z,7Z,10Z,13Z,16Z,19Z))): 1-16:0-2-lysophosphatidylcholine + Triacylglycerol (14:0/20:5(5Z,8Z,11Z,14Z,17Z)/22:6(4Z,7Z,10Z,13Z,16Z,19Z)) = 1,2-Diacyl-sn-glycerol(14:0/20:5(5Z,8Z,11Z,14Z,17Z)) + Phosphatidylcholine(16:0/22:6(4Z,7Z,10Z,13Z,16Z,19Z))
